hydroxymethylglutathione (cpd15487) in ModelSEED biochemistry

formula C11H18N3O7S, charge -1, mass 336.0

BiGG hmgth

Formed in:
- GSH + Formaldehyde <=> hydroxymethylglutathione (rxn08463)
Consumed in:
- NAD + hydroxymethylglutathione <=> NADH + H+ + S-Formylglutathione (rxn08460)